Transferred to 2.5.1.84 and 2.5.1.85
EC 2.5.1.11
Class: Transferases > Transferring alkyl or aryl groups, other than methyl groups > Transferring alkyl or aryl groups, other than methyl groups (only sub-subclass identified to date)

## Comment
  Transferred entry: trans-octaprenyltranstransferase. Now covered by EC 2.5.1.84 (all-trans-nonaprenyl-diphosphate synthase [geranyl-diphosphate specific]) and EC 2.5.1.85 (all-trans-nonaprenyl diphosphate synthase [geranylgeranyl-diphosphate specific])

## History
  EC 2.5.1.11 created 1972, deleted 2010
